Category: LTrpC
Organism: Homo sapiens
Source: UniProt family, subfamily

Members (8):
- TRPM1, TRPM2, TRPM3, TRPM4, TRPM5, TRPM6, TRPM7, TRPM8